An enzyme

The enzyme described above: Transferred to 3.4.13.3
EC 3.4.13.13
Class: Hydrolases > Acting on peptide bonds (peptidases) > Dipeptidases

Comment:
  Transferred entry: homocarnosinase. Now EC 3.4.13.3, X-His dipeptidase

History:
  EC 3.4.13.13 created 1981, deleted 1992
